Organism: Sulfolobus acidocaldarius (strain ATCC 33909 / DSM 639 / JCM 8929 / NBRC 15157 / NCIMB 11770)

Member: Phosphoenolpyruvate carboxykinase [GTP], gene pckG (Saci_1100), UniProt Q4J9S8, EC 4.1.1.32
  oxaloacetate + GTP = phosphoenolpyruvate + GDP + CO2 [RHEA:10388]
  Cofactors: Mn(2+)
  Location: Cytoplasm
  Function: Catalyzes the conversion of oxaloacetate (OAA) to phosphoenolpyruvate (PEP), the rate-limiting step in the metabolic pathway that produces glucose from lactate and other precursors derived from the citric acid cycle.
  Evidence for the pathway: by sequence model
Member: Triosephosphate isomerase, gene tpiA (Saci_0117), UniProt Q4JCD8, EC 5.3.1.1
  D-glyceraldehyde 3-phosphate = dihydroxyacetone phosphate [RHEA:18585]
  Location: Cytoplasm
  Function: Involved in the gluconeogenesis. Catalyzes stereospecifically the conversion of dihydroxyacetone phosphate (DHAP) to D-glyceraldehyde-3-phosphate (G3P).
  Evidence for the pathway: by sequence model

Pathway: gluconeogenesis (carbohydrate biosynthesis) in Sulfolobus acidocaldarius (strain ATCC 33909 / DSM 639 / JCM 8929 / NBRC 15157 / NCIMB 11770).
